Flutamide
Mesocricetus auratus, Comparative Toxicogenomics Database, MeSH D005485

Interactions in context:
- Flutamide inhibits the reaction [Dihydrotestosterone results in decreased activity of LPO protein] (PMID 16469299)
